EC 1.3.1.7: meso-tartrate dehydrogenase

Class: Oxidoreductases (EC 1.-.-.-) > Acting on the CH-CH group of donors (EC 1.3.-.-) > With NAD(+) or NADP(+) as acceptor (EC 1.3.1.-)
Reaction catalysed:
- (2R,3S)-tartrate + NAD(+) = dihydroxyfumarate + NADH + H(+)
Rhea reactions: (2R,3S)-tartrate + NAD(+) = dihydroxyfumarate + NADH + H(+) (RHEA:18553)
